RHEA:50908: 3-demethoxyubiquinol 3-hydroxylase

Enzyme classification: EC 1.14.99.60, 3-demethoxyubiquinol 3-hydroxylase
Equation: a 5-methoxy-2-methyl-3-(all-trans-polyprenyl)benzene-1,4-diol + AH2 + O2 = a 3-demethylubiquinol + A + H2O
Left side:
- a 5-methoxy-2-methyl-3-(all-trans-polyprenyl)benzene-1,4-diol: POLYMER:10859; formula C8H10O3(C5H8)n, charge (0)(0)n; polymer of CHEBI:84167
- AH2 [hydrogen donor]: CHEBI:17499; formula H2R, charge 0; SMILES [H]*[H]
- O2 [dioxygen]: CHEBI:15379; formula O2, charge 0; SMILES O=O
Right side:
- a 3-demethylubiquinol: POLYMER:10914; formula C8H10O4(C5H8)n, charge (0)(0)n; polymer of CHEBI:84422
- A [hydrogen acceptor]: CHEBI:13193; formula R, charge 0; SMILES *
- H2O [water]: CHEBI:15377; formula H2O, charge 0; SMILES O
Status: approved, chemically balanced.
Gene Ontology function: GO:0008682 3-demethoxyubiquinol 3-hydroxylase activity
Cross-references: MetaCyc RXN-18458; KEGG R12067

Enzymes curated in Swiss-Prot (118 proteins, 118 organisms):
- Escherichia coli (strain K12): ubiF, 3-demethoxyubiquinol 3-hydroxylase (P75728; experimental; PMID:10802164)
- Pseudomonas aeruginosa (strain ATCC 15692 / DSM 22644 / CIP 104116 / JCM 14847 / LMG 12228 / 1C / PRS 101 / PAO1): coq7, 3-demethoxyubiquinol 3-hydroxylase (Q9I5R6; experimental; PMID:11435415)
- Rhodospirillum rubrum (strain ATCC 11170 / ATH 1.1.1 / DSM 467 / LMG 4362 / NCIMB 8255 / S1): coq7, 3-demethoxyubiquinol 3-hydroxylase (Q2RNK3; experimental; PMID:30686758)
- Saccharomyces cerevisiae (strain ATCC 204508 / S288c) (Baker's yeast): CAT5, 5-demethoxyubiquinone hydroxylase, mitochondrial (P41735; experimental; PMID:19002377, PMID:23940037)
- Schizosaccharomyces pombe (strain 972 / ATCC 24843) (Fission yeast): coq7, 5-demethoxyubiquinone hydroxylase, mitochondrial (O74826; experimental; PMID:18808426)
- Acidovorax ebreus (strain TPSY) (Diaphorobacter sp. (strain TPSY)): coq7, 3-demethoxyubiquinol 3-hydroxylase (B9MDA8; by sequence model)
- Acidovorax sp. (strain JS42): coq7, 3-demethoxyubiquinol 3-hydroxylase (A1W3V1; by sequence model)
- Acinetobacter baumannii (strain AB0057): coq7, 3-demethoxyubiquinol 3-hydroxylase (B7IB81; by sequence model)
- Acinetobacter baumannii (strain AB307-0294): coq7, 3-demethoxyubiquinol 3-hydroxylase (B7H121; by sequence model)
- Acinetobacter baumannii (strain ACICU): coq7, 3-demethoxyubiquinol 3-hydroxylase (B2HTV8; by sequence model)
- Acinetobacter baumannii (strain ATCC 17978 / DSM 105126 / CIP 53.77 / LMG 1025 / NCDC KC755 / 5377): coq7, 3-demethoxyubiquinol 3-hydroxylase (A3M6L7; by sequence model)
- Acinetobacter baumannii (strain SDF): coq7, 3-demethoxyubiquinol 3-hydroxylase (B0VM45; by sequence model)
- Acinetobacter baylyi (strain ATCC 33305 / BD413 / ADP1): coq7, 3-demethoxyubiquinol 3-hydroxylase (Q6F9T3; by sequence model)
- Albidiferax ferrireducens (strain ATCC BAA-621 / DSM 15236 / T118) (Rhodoferax ferrireducens): coq7, 3-demethoxyubiquinol 3-hydroxylase (Q220S2; by sequence model)
- Alcanivorax borkumensis (strain ATCC 700651 / DSM 11573 / NCIMB 13689 / SK2): coq7, 3-demethoxyubiquinol 3-hydroxylase (Q0VMY0; by sequence model)
- Aromatoleum aromaticum (strain DSM 19018 / LMG 30748 / EbN1) (Azoarcus sp. (strain EbN1)): coq7, 3-demethoxyubiquinol 3-hydroxylase (Q5P7T5; by sequence model)
- Azoarcus olearius: coq7, 3-demethoxyubiquinol 3-hydroxylase (A1K973; by sequence model)
- Azotobacter vinelandii (strain DJ / ATCC BAA-1303): coq7, 3-demethoxyubiquinol 3-hydroxylase (C1DHY3; by sequence model)
- Bordetella avium (strain 197N): coq7, 3-demethoxyubiquinol 3-hydroxylase (Q2KYH8; by sequence model)
- Bordetella bronchiseptica (strain ATCC BAA-588 / NCTC 13252 / RB50) (Alcaligenes bronchisepticus): coq7, 3-demethoxyubiquinol 3-hydroxylase (Q7WP11; by sequence model)
- Bordetella parapertussis (strain 12822 / ATCC BAA-587 / NCTC 13253): coq7, 3-demethoxyubiquinol 3-hydroxylase (Q7W1A7; by sequence model)
- Bordetella pertussis (strain Tohama I / ATCC BAA-589 / NCTC 13251): coq7, 3-demethoxyubiquinol 3-hydroxylase (Q7VUE5; by sequence model)
- Bordetella petrii (strain ATCC BAA-461 / DSM 12804 / CCUG 43448 / CIP 107267 / Se-1111R): coq7, 3-demethoxyubiquinol 3-hydroxylase (A9I769; by sequence model)
- Burkholderia ambifaria (strain ATCC BAA-244 / DSM 16087 / CCUG 44356 / LMG 19182 / AMMD) (Burkholderia cepacia (strain AMMD)): coq7, 3-demethoxyubiquinol 3-hydroxylase (Q0BIL1; by sequence model)
- Burkholderia ambifaria (strain MC40-6): coq7, 3-demethoxyubiquinol 3-hydroxylase (B1YSR4; by sequence model)
- Burkholderia cenocepacia (strain ATCC BAA-245 / DSM 16553 / LMG 16656 / NCTC 13227 / J2315 / CF5610) (Burkholderia cepacia (strain J2315)): coq7, 3-demethoxyubiquinol 3-hydroxylase (B4E6K2; by sequence model)
- Burkholderia cenocepacia (strain HI2424): coq7, 3-demethoxyubiquinol 3-hydroxylase (A0K476; by sequence model)
- Burkholderia lata (strain ATCC 17760 / DSM 23089 / LMG 22485 / NCIMB 9086 / R18194 / 383): coq7, 3-demethoxyubiquinol 3-hydroxylase (Q39JY0; by sequence model)
- Burkholderia mallei (strain ATCC 23344): coq7, 3-demethoxyubiquinol 3-hydroxylase (Q62GR7; by sequence model)
- Burkholderia mallei (strain NCTC 10229): coq7, 3-demethoxyubiquinol 3-hydroxylase (A2S5V5; by sequence model)
- Burkholderia mallei (strain NCTC 10247): coq7, 3-demethoxyubiquinol 3-hydroxylase (A3MR53; by sequence model)
- Burkholderia mallei (strain SAVP1): coq7, 3-demethoxyubiquinol 3-hydroxylase (A1V0S8; by sequence model)
- Burkholderia multivorans (strain ATCC 17616 / 249): coq7, 3-demethoxyubiquinol 3-hydroxylase (A9AJ26; by sequence model)
- Burkholderia orbicola (strain AU 1054): coq7, 3-demethoxyubiquinol 3-hydroxylase (Q1BZH3; by sequence model)
- Burkholderia orbicola (strain MC0-3): coq7, 3-demethoxyubiquinol 3-hydroxylase (B1JUW2; by sequence model)
- Burkholderia pseudomallei (strain 1106a): coq7, 3-demethoxyubiquinol 3-hydroxylase (A3NZM5; by sequence model)
- Burkholderia pseudomallei (strain 1710b): coq7, 3-demethoxyubiquinol 3-hydroxylase (Q3JNC9; by sequence model)
- Burkholderia pseudomallei (strain 668): coq7, 3-demethoxyubiquinol 3-hydroxylase (A3NDX4; by sequence model)
- Burkholderia pseudomallei (strain K96243): coq7, 3-demethoxyubiquinol 3-hydroxylase (Q63QI7; by sequence model)
- Burkholderia thailandensis (strain ATCC 700388 / DSM 13276 / CCUG 48851 / CIP 106301 / E264): coq7, 3-demethoxyubiquinol 3-hydroxylase (Q2SZJ3; by sequence model)
- Burkholderia vietnamiensis (strain G4 / LMG 22486) (Burkholderia cepacia (strain R1808)): coq7, 3-demethoxyubiquinol 3-hydroxylase (A4JB84; by sequence model)
- Chromobacterium violaceum (strain ATCC 12472 / DSM 30191 / JCM 1249 / CCUG 213 / NBRC 12614 / NCIMB 9131 / NCTC 9757 / MK): coq7, 3-demethoxyubiquinol 3-hydroxylase (Q7NSP9; by sequence model)
- Chromohalobacter israelensis (strain ATCC BAA-138 / DSM 3043 / CIP 106854 / NCIMB 13768 / 1H11) (Chromohalobacter salexigens): coq7, 3-demethoxyubiquinol 3-hydroxylase (Q1QZ39; by sequence model)
- Coxiella burnetii (strain CbuG_Q212) (Coxiella burnetii (strain Q212)): coq7, 3-demethoxyubiquinol 3-hydroxylase (B6J3G0; by sequence model)
- Coxiella burnetii (strain Dugway 5J108-111): coq7, 3-demethoxyubiquinol 3-hydroxylase (A9KB88; by sequence model)
- Coxiella burnetii (strain RSA 331 / Henzerling II): coq7, 3-demethoxyubiquinol 3-hydroxylase (A9NAW1; by sequence model)
- Coxiella burnetii (strain RSA 493 / Nine Mile phase I): coq7, 3-demethoxyubiquinol 3-hydroxylase (Q83AL3; by sequence model)
- Cupriavidus metallidurans (strain ATCC 43123 / DSM 2839 / NBRC 102507 / CH34) (Ralstonia metallidurans): coq7, 3-demethoxyubiquinol 3-hydroxylase (Q1LIL6; by sequence model)
- Cupriavidus necator (strain ATCC 17699 / DSM 428 / KCTC 22496 / NCIMB 10442 / H16 / Stanier 337) (Ralstonia eutropha): coq7, 3-demethoxyubiquinol 3-hydroxylase (Q0K6L4; by sequence model)
- Cupriavidus pinatubonensis (strain JMP 134 / LMG 1197) (Cupriavidus necator (strain JMP 134)): coq7, 3-demethoxyubiquinol 3-hydroxylase (Q46WY4; by sequence model)
- Cupriavidus taiwanensis (strain DSM 17343 / BCRC 17206 / CCUG 44338 / CIP 107171 / LMG 19424 / R1) (Ralstonia taiwanensis (strain LMG 19424)): coq7, 3-demethoxyubiquinol 3-hydroxylase (B3R6W9; by sequence model)
- Dechloromonas aromatica (strain RCB): coq7, 3-demethoxyubiquinol 3-hydroxylase (Q47IC7; by sequence model)
- Delftia acidovorans (strain DSM 14801 / SPH-1): coq7, 3-demethoxyubiquinol 3-hydroxylase (A9BXN5; by sequence model)
- Ectopseudomonas mendocina (strain ymp) (Pseudomonas mendocina): coq7, 3-demethoxyubiquinol 3-hydroxylase (A4XZC2; by sequence model)
- Francisella philomiragia subsp. philomiragia (strain ATCC 25017 / CCUG 19701 / FSC 153 / O#319-036): coq7, 3-demethoxyubiquinol 3-hydroxylase (B0TZT4; by sequence model)
- Francisella tularensis subsp. holarctica (strain FTNF002-00 / FTA): coq7, 3-demethoxyubiquinol 3-hydroxylase (A7NC15; by sequence model)
- Francisella tularensis subsp. holarctica (strain LVS): coq7, 3-demethoxyubiquinol 3-hydroxylase (Q2A3K5; by sequence model)
- Francisella tularensis subsp. holarctica (strain OSU18): coq7, 3-demethoxyubiquinol 3-hydroxylase (Q0BM15; by sequence model)
- Francisella tularensis subsp. mediasiatica (strain FSC147): coq7, 3-demethoxyubiquinol 3-hydroxylase (B2SH27; by sequence model)
- Francisella tularensis subsp. novicida (strain ATCC 15482 / CCUG 33449 / U112): coq7, 3-demethoxyubiquinol 3-hydroxylase (A0Q6K1; by sequence model)
- Francisella tularensis subsp. tularensis (strain FSC 198): coq7, 3-demethoxyubiquinol 3-hydroxylase (Q14IS8; by sequence model)
- Francisella tularensis subsp. tularensis (strain SCHU S4 / Schu 4): coq7, 3-demethoxyubiquinol 3-hydroxylase (Q5NHC6; by sequence model)
- Francisella tularensis subsp. tularensis (strain WY96-3418): coq7, 3-demethoxyubiquinol 3-hydroxylase (A4IY33; by sequence model)
- Herbaspirillum seropedicae: coq7, 3-demethoxyubiquinol 3-hydroxylase (A2RPN0; by sequence model)
- Herminiimonas arsenicoxydans: coq7, 3-demethoxyubiquinol 3-hydroxylase (A4G1T0; by sequence model)
- Janthinobacterium sp. (strain Marseille) (Minibacterium massiliensis): coq7, 3-demethoxyubiquinol 3-hydroxylase (A6SUN5; by sequence model)
- Laribacter hongkongensis (strain HLHK9): coq7, 3-demethoxyubiquinol 3-hydroxylase (C1D7C0; by sequence model)
- Legionella pneumophila (strain Corby): coq7, 3-demethoxyubiquinol 3-hydroxylase (A5I9H9; by sequence model)
- Legionella pneumophila (strain Lens): coq7, 3-demethoxyubiquinol 3-hydroxylase (Q5X0J0; by sequence model)
- Legionella pneumophila (strain Paris): coq7, 3-demethoxyubiquinol 3-hydroxylase (Q5X963; by sequence model)
- Legionella pneumophila subsp. pneumophila (strain Philadelphia 1 / ATCC 33152 / DSM 7513): coq7, 3-demethoxyubiquinol 3-hydroxylase (Q5ZZI2; by sequence model)
- Marinomonas sp. (strain MWYL1): coq7, 3-demethoxyubiquinol 3-hydroxylase (A6VZM4; by sequence model)
- Methylibium petroleiphilum (strain ATCC BAA-1232 / LMG 22953 / PM1): coq7, 3-demethoxyubiquinol 3-hydroxylase (A2SKI7; by sequence model)
- Neisseria meningitidis serogroup C / serotype 2a (strain ATCC 700532 / DSM 15464 / FAM18): ubiM, Ubiquinone hydroxylase UbiM (A1KVW0; curator inference; PMID:30686758)
- Nitrosococcus oceani (strain ATCC 19707 / BCRC 17464 / JCM 30415 / NCIMB 11848 / C-107): coq7, 3-demethoxyubiquinol 3-hydroxylase (Q3JCJ6; by sequence model)
- Nitrosomonas europaea (strain ATCC 19718 / CIP 103999 / KCTC 2705 / NBRC 14298): coq7, 3-demethoxyubiquinol 3-hydroxylase (Q82U40; by sequence model)
- Nitrosomonas eutropha (strain DSM 101675 / C91 / Nm57): coq7, 3-demethoxyubiquinol 3-hydroxylase (Q0AIU7; by sequence model)
- Nitrosospira multiformis (strain ATCC 25196 / NCIMB 11849 / C 71): coq7, 3-demethoxyubiquinol 3-hydroxylase (Q2YC72; by sequence model)
- Paraburkholderia phytofirmans (strain DSM 17436 / LMG 22146 / PsJN) (Burkholderia phytofirmans): coq7, 3-demethoxyubiquinol 3-hydroxylase (B2SYY5; by sequence model)
- Paraburkholderia xenovorans (strain LB400): coq7, 3-demethoxyubiquinol 3-hydroxylase (Q13TY2; by sequence model)
- Paracidovorax citrulli (strain AAC00-1) (Acidovorax citrulli): coq7, 3-demethoxyubiquinol 3-hydroxylase (A1TKP1; by sequence model)
- Polaromonas naphthalenivorans (strain CJ2): coq7, 3-demethoxyubiquinol 3-hydroxylase (A1VJY7; by sequence model)
- Polaromonas sp. (strain JS666 / ATCC BAA-500): coq7, 3-demethoxyubiquinol 3-hydroxylase (Q12FJ1; by sequence model)
- Polynucleobacter asymbioticus (strain DSM 18221 / CIP 109841 / QLW-P1DMWA-1) (Polynucleobacter necessarius subsp. asymbioticus): coq7, 3-demethoxyubiquinol 3-hydroxylase (A4SV64; by sequence model)
- Polynucleobacter necessarius subsp. necessarius (strain STIR1): coq7, 3-demethoxyubiquinol 3-hydroxylase (B1XT00; by sequence model)
- Pseudomonas aeruginosa (strain LESB58): coq7, 3-demethoxyubiquinol 3-hydroxylase (B7V613; by sequence model)
- Pseudomonas aeruginosa (strain UCBPP-PA14): coq7, 3-demethoxyubiquinol 3-hydroxylase (Q02TB1; by sequence model)
- Pseudomonas entomophila (strain DSM 28517 / CCUG 61470 / CECT 7985 / L48): coq7, 3-demethoxyubiquinol 3-hydroxylase (Q1IFZ3; by sequence model)
- Pseudomonas fluorescens (strain ATCC BAA-477 / NRRL B-23932 / Pf-5): coq7, 3-demethoxyubiquinol 3-hydroxylase (Q4K507; by sequence model)
- Pseudomonas fluorescens (strain Pf0-1): coq7, 3-demethoxyubiquinol 3-hydroxylase (Q3K5V9; by sequence model)
- Pseudomonas fluorescens (strain SBW25): coq7, 3-demethoxyubiquinol 3-hydroxylase (C3K303; by sequence model)
- Pseudomonas paraeruginosa (strain DSM 24068 / PA7) (Pseudomonas aeruginosa (strain PA7)): coq7, 3-demethoxyubiquinol 3-hydroxylase (A6UZF6; by sequence model)
- Pseudomonas putida (strain ATCC 47054 / DSM 6125 / CFBP 8728 / NCIMB 11950 / KT2440): coq7, 3-demethoxyubiquinol 3-hydroxylase (Q88QR1; by sequence model)
- Pseudomonas putida (strain ATCC 700007 / DSM 6899 / JCM 31910 / BCRC 17059 / LMG 24140 / F1): coq7, 3-demethoxyubiquinol 3-hydroxylase (A5VXM0; by sequence model)
- Pseudomonas putida (strain GB-1): coq7, 3-demethoxyubiquinol 3-hydroxylase (B0KK40; by sequence model)
- Pseudomonas putida (strain W619): coq7, 3-demethoxyubiquinol 3-hydroxylase (B1JE29; by sequence model)
- Pseudomonas savastanoi pv. phaseolicola (strain 1448A / Race 6) (Pseudomonas syringae pv. phaseolicola (strain 1448A / Race 6)): coq7, 3-demethoxyubiquinol 3-hydroxylase (Q48NP2; by sequence model)
- Pseudomonas syringae pv. syringae (strain B728a): coq7, 3-demethoxyubiquinol 3-hydroxylase (Q4ZML8; by sequence model)
- Pseudomonas syringae pv. tomato (strain ATCC BAA-871 / DC3000): coq7, 3-demethoxyubiquinol 3-hydroxylase (Q889Z8; by sequence model)
- Psychrobacter arcticus (strain DSM 17307 / VKM B-2377 / 273-4): coq7, 3-demethoxyubiquinol 3-hydroxylase (Q4FRJ8; by sequence model)
- Psychrobacter cryohalolentis (strain ATCC BAA-1226 / DSM 17306 / VKM B-2378 / K5): coq7, 3-demethoxyubiquinol 3-hydroxylase (Q1QA35; by sequence model)
- Psychrobacter sp. (strain PRwf-1): coq7, 3-demethoxyubiquinol 3-hydroxylase (A5WDY5; by sequence model)
- Ralstonia nicotianae (strain ATCC BAA-1114 / GMI1000) (Ralstonia solanacearum): coq7, 3-demethoxyubiquinol 3-hydroxylase (Q8XVH7; by sequence model)
- Ralstonia pickettii (strain 12J): coq7, 3-demethoxyubiquinol 3-hydroxylase (B2UCY7; by sequence model)
- Saccharophagus degradans (strain 2-40 / ATCC 43961 / DSM 17024): coq7, 3-demethoxyubiquinol 3-hydroxylase (Q21MQ9; by sequence model)
- Stutzerimonas stutzeri (strain A1501) (Pseudomonas stutzeri): coq7, 3-demethoxyubiquinol 3-hydroxylase (A4VHK4; by sequence model)
- Thiobacillus denitrificans (strain ATCC 25259 / T1): coq7, 3-demethoxyubiquinol 3-hydroxylase (Q3SGX7; by sequence model)
- Variovorax paradoxus (strain S110): coq7, 3-demethoxyubiquinol 3-hydroxylase (C5CPL7; by sequence model)
- Verminephrobacter eiseniae (strain EF01-2): coq7, 3-demethoxyubiquinol 3-hydroxylase (A1WHG6; by sequence model)
- Xanthomonas campestris pv. campestris (strain 8004): coq7, 3-demethoxyubiquinol 3-hydroxylase (Q4UZF3; by sequence model)
- Xanthomonas campestris pv. campestris (strain ATCC 33913 / DSM 3586 / NCPPB 528 / LMG 568 / P 25): coq7, 3-demethoxyubiquinol 3-hydroxylase (Q8PD67; by sequence model)
- Xanthomonas citri pv. citri (strain 306): coq7, 3-demethoxyubiquinol 3-hydroxylase (Q8PQ42; by sequence model)
- Xanthomonas euvesicatoria pv. vesicatoria (strain 85-10) (Xanthomonas campestris pv. vesicatoria): coq7, 3-demethoxyubiquinol 3-hydroxylase (Q3BYB0; by sequence model)
- Xanthomonas oryzae pv. oryzae (strain KACC10331 / KXO85): coq7, 3-demethoxyubiquinol 3-hydroxylase (Q5GV65; by sequence model)
- Xanthomonas oryzae pv. oryzae (strain MAFF 311018): coq7, 3-demethoxyubiquinol 3-hydroxylase (Q2NYE2; by sequence model)
- Xanthomonas oryzae pv. oryzae (strain PXO99A): coq7, 3-demethoxyubiquinol 3-hydroxylase (B2SL08; by sequence model)
- Xylella fastidiosa (strain 9a5c): coq7, 3-demethoxyubiquinol 3-hydroxylase (Q9PD41; by sequence model)
- Xylella fastidiosa (strain Temecula1 / ATCC 700964): coq7, 3-demethoxyubiquinol 3-hydroxylase (Q87DD2; by sequence model)

Literature: PMID:16624818, PMID:8621692, PMID:10501970, PMID:10802164, PMID:11435415
